Curated chemical-gene interactions, Comparative Toxicogenomics Database
Organism: Sus scrofa

Effects on cell and tissue processes:
- [deoxynivalenol affects regulation of metabolic process] which results in decreased abundance of the compound, in Serum (PMID 35307453)

Compound: N-acetylvaline (MeSH C055589)
